ykoK regulon
Streptococcus sanguinis SK36, RegPrecise 3

Biological process: Magnesium homeostasis
Effector: Magnesium ion, (Mg2+)
Regulator family: RF00380
Regulog: ykoK - Streptococcaceae
Regulator type: RNA regulatory element
Size: 2 genes in 1 operons
Method: comparative genomics reconstruction; positions are relative to the first gene's start codon

Regulated operons:
- SSA_1735-mgtB. Element: AGTGAAAAATCGGTA... at -307 (score 66.1). Genes: SSA_1735: hypothetical protein; mgtB (SSA_1734): Mg(2+) transport ATPase, P-type (EC 3.6.3.2).
